# hsa-miR-4632-3p

Organism: Mus musculus
Source: miRTarBase
Content: experimentally tested microRNA to target interactions; genes are those of the organism named

Weak evidence from HITS-CLIP聽, PMID 24038734 (2):
Cers1, Msantd1
